Whole cell biotransformation for reductive amination reactions
Whole cell biotransformation for reductive amination reactions. Stephanie Klatte, et al. Bioengineered. 2014 Jan 1;5(1):56-62. PMC4008469, F2

Figure 2. Metabolic engineering of host cell metabolism for improved biotransformations. NADPH regeneration can be improved by forcing glucose catabolism to the oxidative pentose phosphate pathway (PPP) by deletion of pgi, the gene for phosphoglucoisomerase (A) or by deletion of the genes for phosphofructokinase genes pfkA and pfkB resulting in partial cyclization of the PPP (B). Improved biotransformation capacity resulted from various gene deletions primarily encoding tricarboxylic acid enzymes (C).

Automatic matches of the figure's words to Homo sapiens gene names (unchecked): DLD
